Integrated Molecular Docking with Network Pharmacology to Reveal the Molecular Mechanism of Simiao Powder in the Treatment of Acute Gouty Arthritis
Integrated Molecular Docking with Network Pharmacology to Reveal the Molecular Mechanism of Simiao Powder in the Treatment of Acute Gouty Arthritis. Yihua Fan, et al. Evid Based Complement Alternat Med. 2021;2021:5570968. PMC8100412, F9

The IL-17 signaling pathway. The green nodes in the road map denote the genes existing in our SMP network.

Possible Homo sapiens genes, matched automatically to the figure's text: TRADD, TAL2, TRA, SF1, MAF, TH, SI
